Organism: Homo sapiens

Regulation collected from pathway and interaction resources:
FCGR2A (Low affinity immunoglobulin gamma Fc region receptor II-a) acts on [this gene product] [Cellinker, Wojtowicz2020; PMID 32822567]

Intercellular roles and location: adhesion, cell adhesion, cell surface ligand, extracellular, plasma membrane, plasma membrane transmembrane, receptor, transmembrane, transmembrane predicted

Target: BTNL8
Identifier: Q6UX41
Protein name: Butyrophilin-like protein 8